6 beta-hydroxytestosterone
Rattus norvegicus, Comparative Toxicogenomics Database, MeSH C025591

Interactions in context:
- CYP3A4 protein results in increased chemical synthesis of 6 beta-hydroxytestosterone (PMID 27836570, 31870919)
- [CYP3A4 protein results in increased metabolism of Testosterone] which results in increased chemical synthesis of 6 beta-hydroxytestosterone (PMID 31870919)
- isobavachalcone inhibits the reaction [[CYP3A4 protein results in increased metabolism of Testosterone] which results in increased chemical synthesis of 6 beta-hydroxytestosterone] (PMID 31870919)

Effects on cell and tissue processes:
- [[pronamide results in increased androgen metabolic process] which results in increased hydroxylation of Testosterone] which results in increased chemical synthesis of 6 beta-hydroxytestosterone, in Microsomes, Liver (PMID 25846364)
